# alpha-N-glycoloylneuraminosyl-(2->3)-beta-D-galactosyl-(1->3)-N-acetyl-beta-D-galactosaminyl-(1->4)-[alpha-N-glycoloylneuraminosyl-(2->3)]-beta-D-galactosyl-(1->4)-beta-D-glucosyl-(11')-ceramide(2-) 

SwissLipids class SLM:000782037.
Parent class: Ganglioside
Formula: C52H82N4O41R2
SMILES: [C@@]1(O[C@H]2[C@H]([C@H](O[C@H]([C@@H]2O)O[C@@H]3[C@H](O[C@@H](OC[C@@H]([C@@H](*)O)NC(=O)*)[C@@H]([C@H]3O)O)CO)CO)O[C@H]4[C@@H]([C@H]([C@@H](O)[C@H](O4)CO)O[C@@H]5O[C@@H]([C@@H]([C@@H]([C@H]5O)O[C@]6(O[C@]([C@@H]([C@H](C6)O)NC(CO)=O)([C@@H]([C@@H](CO)O)O)[H])C([O-])=O)O)CO)NC(C)=O)(O[C@]([C@H](NC(=O)CO)[C@H](C1)O)([C@@H]([C@H](O)CO)O)[H])C([O-])=O
ChEBI: CHEBI:142192
Subclasses: Ganglioside GD1a(NeuGc/NeuGc)(d18:1(4E)); Ganglioside GD1a(NeuGc/NeuGc)(d18:0); Ganglioside GD1a(NeuGc/NeuGc)(t18:0); Ganglioside GD1a(NeuGc/NeuGc)(d20:0); Ganglioside GD1a(NeuGc/NeuGc)(d20:1(4E))